KDM4B: innate immunity interactions
Curated in InnateDB. Organism: Homo sapiens.

ZNF414 interacts with KDM4B (physical association). anti tag coimmunoprecipitation, epithelial cell, embryonic kidney cell line, PMID 26186194